Reaction class: C6a-C7x:O6a+*-*+O7x:C1b+O6a-C1x+O6a; O1a-O7x:*-C7x:C1c-C1y
KEGG reaction class RC01505 (atom-type changes at the reaction centre, the different atoms and the matched atoms)

[Substrate-product pairs]
  5-(4-Hydroxyphenyl)-3-oxovalero-delta-lactone / 5-Hydroxy-5-(4-hydroxyphenyl)-3-oxopentanoate
  (4R,7R)-4-Isopropenyl-7-methyl-2-oxo-oxepanone / (3R)-6-Hydroxy-3-isopropenyl-heptanoate
  (4S,7R)-4-Isopropenyl-7-methyl-2-oxo-oxepanone / (3S)-6-Hydroxy-3-isopropenyl-heptanoate
  7-Isopropyl-4-methyloxepan-2-one / 6-Hydroxy-3,7-dimethyloctanoate

[Reactions]
  5-(4-Hydroxyphenyl)-3-oxovalero-delta-lactone + H2O <=> 5-Hydroxy-5-(4-hydroxyphenyl)-3-oxopentanoate (R13077)
  (4R,7R)-4-Isopropenyl-7-methyl-2-oxo-oxepanone + H2O <=> (3R)-6-Hydroxy-3-isopropenyl-heptanoate (R06390)
  (4S,7R)-4-Isopropenyl-7-methyl-2-oxo-oxepanone + H2O <=> (3S)-6-Hydroxy-3-isopropenyl-heptanoate (R06392)
  7-Isopropyl-4-methyloxepan-2-one + H2O <=> 6-Hydroxy-3,7-dimethyloctanoate (R08979)
